A lipid-related gene of Macaca mulatta (LIPID MAPS Proteome Database).

Summary: an extracellular matrix protein; involved in regulating neurite outgrowth [RGD, Feb 2006]
KEGG pathways: ECM-receptor interaction; Focal adhesion; MicroRNAs in cancer; PI3K-Akt signaling pathway
GO function: integrin binding (IPI)
GO process: cell adhesion (IEA); negative regulation of cell adhesion (IDA); nervous system development (TAS)
GO component: proteinaceous extracellular matrix (IDA)
Domains: EGF-like domain, extracellular; EGF-like, conserved site; Epidermal growth factor-like domain; Fibrinogen, alpha/beta/gamma chain, C-terminal globular domain; Fibrinogen, alpha/beta/gamma chain, C-terminal globular, subdomain 1; Fibrinogen, alpha/beta/gamma chain, C-terminal globular, subdomain 2; Fibronectin type III; Immunoglobulin-like fold

This is Tnr, tenascin R (Macaca mulatta).